EC 2.1.1.104: caffeoyl-CoA O-methyltransferase (BRENDA) (part 1 of 3)
Reaction: S-adenosyl-L-methionine + caffeoyl-CoA = S-adenosyl-L-homocysteine + Feruloyl-CoA
Class: Transferases > Transferring one-carbon groups > Methyltransferases
Synonyms: ASCCoAOMT, At4g26220, caffeic acid 3-O-methyltransferase, caffeoyl CoA 3-O-methyltransferase, caffeoyl CoA O-methyltransferase, caffeoyl CoA-O-methyltransferase, caffeoyl coenzyme A 3-O-methyltransferase, caffeoyl coenzyme A methyltransferase, caffeoyl coenzyme A O-methyltransferase, caffeoyl-CoA 3-O-methyltransferase, caffeoyl-CoA-O-methyl transferase 1, caffeoyl-CoA-O-methyl transferase 2, caffeoyl-coenzyme A 3-o-methyltransferase, caffeoyl-coenzyme A O-methyltransferase, CCoAMT, CCoAOMT, CCoAOMT 1, CCoAOMT 2, CCoAOMT1, CCoAOMT2, CCOMT, COMT, hi12, More, O-methyltransferase, OMT-15, OMT-17, S-adenosyl-L-methionine:trans-caffeoyl-CoA 3-O-methyltransferase, trans-caffeoyl-CoA 3-O-methyltransferase, Vp-OMT4, Vp-OMT5
BRENDA pathways: phenylpropanoid biosynthesis; suberin monomers biosynthesis
KEGG pathways: Biosynthesis of secondary metabolites; Flavone and flavonol biosynthesis; Flavonoid biosynthesis; Phenylpropanoid biosynthesis; Stilbenoid, diarylheptanoid and gingerol biosynthesis
MetaCyc pathways: avenanthramide biosynthesis; capsaicin biosynthesis; chlorogenic acid biosynthesis I; chrysoeriol biosynthesis; coumarins biosynthesis (engineered); curcuminoid biosynthesis; esculetin modification; eupatolitin 3-O-glucoside biosynthesis; ferulate and sinapate biosynthesis; free phenylpropanoid acid biosynthesis; methylquercetin biosynthesis; phenylpropanoid biosynthesis; phenylpropanoids methylation (ice plant); polymethylated quercetin biosynthesis; quercetin sulfate biosynthesis; scopoletin biosynthesis; suberin monomers biosynthesis; superpathway of scopolin and esculin biosynthesis; tricetin methylation; tricin biosynthesis

Marita, J.M.; Ralph, J.; Hatfield, R.D.; Guo, D.; Chen, F.; Dixon, R.A. Structural and compositional modifications in lignin of transgenic alfalfa down-regulated in caffeic acid 3-O-methyltransferase and caffeoyl coenzyme A 3-O-methyltransferase (2003), Phytochemistry, 62, 53-65.
Organisms: Medicago sativa
Protein: alfalfa
Natural substrates and products: S-adenosyl-L-methionine + caffeoyl-CoA -> S-adenosyl-L-homocysteine + feruloyl-CoA (bi-functional enzyme, involved in lignin biosynthesis)
Substrates and products: S-adenosyl-L-methionine + caffeoyl-CoA -> S-adenosyl-L-homocysteine + feruloyl-CoA
Names used: CCoAOMT

Hoffmann, L.; Maury, S.; Bergdoll, M.; Thion, L.; Erard, M.; Legrand, M. Identification of the enzymatic active site of tobacco caffeoyl-coenzyme A O-methyltransferase by site-directed mutagenesis (2001), J. Biol. Chem., 276, 36831-36838.
Organisms: Nicotiana tabacum
Protein: tobacco
Substrates and products: S-adenosyl-L-methionine + caffeoyl-CoA -> S-adenosyl-L-homocysteine + feruloyl-CoA
KM: 0.0275 mM for caffeoyl-CoA (wild-type); 0.29 mM for caffeoyl-CoA (Q61S mutant); 0.64 mM for caffeoyl-CoA (D58A mutant)
Variants: D58A (decrease of catalytic activity); Q61S (decrease of catalytic activity); R220T (total loss of activity, R220 is involved in the electrostatic interaction with CoA-moiety of the substrate)
Cloning: expressed in Escherichia coli strain TG2
Names used: CCoAOMT

Parvathi, K.; Chen, F.; Guo, D.; Blount, J.W.; Dixon, R.A. Substrate preferences of O-methyltransferases in alfalfa suggest new pathways for 3-O-methylation of monolignols (2001), Plant J., 25, 193-202.
Organisms: Medicago sativa
Protein: alfalfa; cv Apollo for non-transgenic and cv Regen SY for transgenic line with downregulated CCoAOMT
Substrates and products: S-adenosyl-L-methionine + 5-hydroxyconiferaldehyde -> S-adenosyl-L-homocysteine + sinapaldehyde; S-adenosyl-L-methionine + 5-hydroxyferuoyl-CoA -> S-adenosyl-L-homocysteine + sinapoyl-CoA; S-adenosyl-L-methionine + caffeoyl-CoA -> S-adenosyl-L-homocysteine + feruloyl-CoA
KM: 0.0043 mM for caffeoyl-CoA (recombinant enzyme); 0.0062 mM for 5-hydroxyferuoyl-CoA (recombinant enzyme)
Source tissue: stem (first to the tenth stem internodes)
Molecular weight: 30000 Da (SDS-PAGE)
Names used: CCoAOMT

Zhong, R.; Morrison, W.H.; Himmelsbach, D.S.; Poole, F.L.; Ye, Z.H. Essential role of caffeoyl coenzyme A O-methyltransferase in lignin biosynthesis in woody poplar plants (2000), Plant Physiol., 124, 563-578.
Organisms: Populus tremula x Populus alba
Protein: Q43095 (woody poplar)
Substrates and products: S-adenosyl-L-methionine + 5-hydroxyferuoyl-CoA -> S-adenosyl-L-homocysteine + sinapoyl-CoA; S-adenosyl-L-methionine + caffeoyl-CoA -> S-adenosyl-L-homocysteine + feruloyl-CoA
Source tissue: stem (expression in all lignifying cells including vessel elements and fibers as well as in xylem ray parenchyma cells)
Molecular weight: 28000 Da (SDS-PAGE)
Application: agriculture (antisense repression of the enzyme ia an efficient means for genetic engineering of trees with low lignin content)
Names used: CCoAOMT

Chen, C.; Meyermans, H.; Burggraeve, B.; De Rycke, R.M.; Inoue, K.; De Vleesschauwer, V.; Steenackers, M.; Van Montagu, M.C.; Engler, G.J.; Boerjan, W.A. Cell-specific and conditional expression of caffeoyl-coenzyme A-3-O-methyltransferase in poplar (2000), Plant Physiol., 123, 853-867.
Organisms: Populus tremula x Populus alba, Populus trichocarpa
Protein: under stress conditions; transgenic poplar [Populus tremula x Populus alba]; poplar; under stress conditions [Populus trichocarpa]
Substrates and products: S-adenosyl-L-methionine + caffeoyl-CoA -> S-adenosyl-L-homocysteine + feruloyl-CoA [Populus tremula x Populus alba, Populus trichocarpa]
Source tissue: leaf (sprayed with spores of Melampsora pinitorca) [Populus tremula x Populus alba, Populus trichocarpa]
Molecular weight: 28000 Da (SDS-PAGE) [Populus tremula x Populus alba, Populus trichocarpa]
Names used: CCoAOMT [Populus tremula x Populus alba, Populus trichocarpa]

Maury, S.; Geoffroy, P.; Legrand, M. Tobacco O-methyltransferases involved in phenylpropanoid metabolism. The different caffeoyl-coenzyme A/5-hydroxyferuloyl-coenzyme A 3/5-O-methyltransferase and caffeic acid/5-hydroxyferulic acid 3/5-O-methyltransferase classes have distinct substrate specificities and expression patterns (1999), Plant Physiol., 121, 215-224.
Organisms: Nicotiana tabacum
Protein: tobacco; cv Samsun NN, 4 different clones were isolated from infected leaves
Substrates and products: caffeoyl-CoA preferred to 5-hydroxyferuoyl-CoA; S-adenosyl-L-methionine + caffeoyl-CoA -> S-adenosyl-L-homocysteine + feruloyl-CoA
Source tissue: leaf (infected with tobacco mosaic virus)
Molecular weight: 27000 Da (SDS-PAGE, class 1 recombinant protein)
Cloning: 4 clones were expressed in Escherichia coli
Names used: CCoAOMT

Grimmig, B.; Kneusel, R.E.; Junghanns, K.T.; Matern, U. Expression of bifunctional caffeoyl-CoA 3-O-methyltransferase in stress compensation and lignification (1999), Plant Biol., 1, 299-310.
Organisms: Nicotiana tabacum, Petroselinum crispum
Protein: cv Havana SR1 [Nicotiana tabacum]; parsley [Petroselinum crispum]
Natural substrates and products: S-adenosyl-L-methionine + caffeoyl-CoA -> S-adenosyl-L-homocysteine + feruloyl-CoA (bi-functional enzyme, involved in lignin biosynthesis) [Petroselinum crispum]; S-adenosyl-L-methionine + caffeoyl-CoA -> S-adenosyl-L-homocysteine + feruloyl-CoA (enzyme plays a pivotal role in cell wall reinforcement during the induced disease resistance response) [Petroselinum crispum]
Substrates and products: S-adenosyl-L-methionine + 5-hydroxyferuoyl-CoA -> S-adenosyl-L-homocysteine + sinapoyl-CoA [Nicotiana tabacum, Petroselinum crispum]; S-adenosyl-L-methionine + caffeoyl-CoA -> S-adenosyl-L-homocysteine + feruloyl-CoA [Nicotiana tabacum, Petroselinum crispum]
KM: 0.00024 mM for caffeoyl-CoA [Petroselinum crispum]; 0.0007 mM for 5-hydroxyferuoyl-CoA [Petroselinum crispum]
Source tissue: leaf [Nicotiana tabacum, Petroselinum crispum]
Molecular weight: 27000 Da [Nicotiana tabacum]; 27000 Da (gel filtration, recombinant protein) [Petroselinum crispum]; 30000 Da (gel filtration, crude extract) [Petroselinum crispum]
Cloning: expression in Escherichia coli JM109 DE3 [Petroselinum crispum]; transformed with parsley gene [Nicotiana tabacum]
Names used: CCoAOMT [Nicotiana tabacum]

Martz, F.; Maury, S.; Pincon, G.; Legrand, M. cDNA cloning, substrate specificity and expression study of tobacco caffeoyl-CoA 3-O-methyltransferase, a lignin biosynthetic enzyme (1998), Plant Mol. Biol., 36, 427-437.
Organisms: Nicotiana tabacum
Protein: cv Samsun NN, 4 different clones were isolated from infected leaves
Substrates and products: S-adenosyl-L-methionine + caffeoyl-CoA -> S-adenosyl-L-homocysteine + feruloyl-CoA
Source tissue: leaf (infected with tobacco mosaic virus)
Cloning: 4 clones were expressed in Escherichia coli; expression in Escherichia coli DH5alpha
Names used: CCoAOMT

Meng, H.; Campbell, W.H. Substrate profiles and expression of caffeoyl coenzyme A and caffeic acid O-methyltransferases in secondary xylem of aspen during seasonal development (1998), Plant Mol. Biol., 38, 513-520.
Organisms: Populus tremuloides
Protein: aspen
Substrates and products: S-adenosyl-L-methionine + 5-hydroxyferulic acid -> S-adenosyl-L-homocysteine + sinapic acid; S-adenosyl-L-methionine + 5-hydroxyferuoyl-CoA -> S-adenosyl-L-homocysteine + sinapoyl-CoA; S-adenosyl-L-methionine + caffeoyl-CoA -> S-adenosyl-L-homocysteine + feruloyl-CoA
Specific activity: 0.002 µmol/min/mg (with 5-hydroxyferulic acid); 0.008 µmol/min/mg (with 5-hydroxyferuloyl-CoA); 0.021 µmol/min/mg (with caffeoyl-CoA)
Source tissue: xylem (secondary xylem during seasonal development)
pH optimum: 7.5
Cloning: expression in Escherichia coli BL21
Names used: CCoAOMT

Inoue, K.; Sewalt, V.J.H.; Ballance, G.M.; Ni, W.; Sturzer, C.; Dixon, R.A. Developmental expression and substrate specificities of alfalfa caffeic acid 3-O-methyltransferase and caffeoyl coenzyme A 3-O-methyltransferase in relation to lignification (1998), Plant Physiol., 117, 761-770.
Organisms: Medicago sativa
Protein: CCOMT (Q40313)
Substrates and products: S-adenosyl-L-methionine + 5-hydroxyferuoyl-CoA -> S-adenosyl-L-homocysteine + sinapoyl-CoA; S-adenosyl-L-methionine + caffeoyl-CoA -> S-adenosyl-L-homocysteine + feruloyl-CoA
pH optimum: 7.5
Cloning: expression in Escherichia coli DH5alpha
Names used: CCoAOMT

Busam, G.; Junghanns, K.T.; Kneusel, R.E.; Kassemeyer, H.H.; Matern, U. Characterization and expression of caffeoyl-coenzyme A 3-O-methyltransferase proposed for the induced resistance response of Vitis vinifera L (1997), Plant Physiol., 115, 1039-1048.
Organisms: Vitis vinifera
Protein: cv Gamay Fréaux, fungal elicitation
Substrates and products: caffeoyl-CoA preferred to 5-hydroxyferuoyl-CoA; S-adenosyl-L-methionine + 5-hydroxyferuoyl-CoA -> S-adenosyl-L-homocysteine + sinapoyl-CoA; S-adenosyl-L-methionine + caffeoyl-CoA -> S-adenosyl-L-homocysteine + feruloyl-CoA
Source tissue: cell suspension culture
Molecular weight: 27230 Da (calculated mass for the translated polypeptide)
Cloning: expression in Escherichia coli BL21
Names used: CCoAOMT

Ni, W.; Sewalt, V.J.H.; Korth, K.L.; Blount, J.W.; Ballance, G.M.; Dixon, R.A. Stress responses in alfalfa. XXI. Activation of caffeic acid 3-O-methyltransferase and caffeoyl coenzyme A 3-O-methyltransferase genes does not contribute to changes in metabolite accumulation in elicitor-treated cell-suspension cultures (1996), Plant Physiol., 112, 717-726.
Organisms: Medicago sativa
Organism: yeast elicitor-treated cv Apollo

Pakusch, A.E.; Matern, U.; Schiltz, E. Elicitor-inducible caffeoyl-coenzyme A 3-O-methyltransferase from Petroselinum crispum cell suspensions (1991), Plant Physiol., 95, 137-143.
Organisms: Petroselinum crispum
Protein: parsley
Substrates and products: S-adenosyl-L-methionine + caffeoyl-CoA -> S-adenosyl-L-homocysteine + feruloyl-CoA
Specific activity: 0.0313 µmol/min/mg (unreliable, great loss during purification)
Source tissue: cell suspension culture (treated with crude cell wall elicitor from Phytophthora megasperma f.sp. glycinea)
Subunits: dimer (2 * 24000, SDS-PAGE)
Molecular weight: 24000 Da (2 * 24000, SDS-PAGE); 50000 Da (PAGE)
Temperature optimum: 30 °C (assay at)
pH stability: 7 (unstable below)
Purification: affinity chromatography on Blue Sepharose CL-6B, isoelectric focusing

Pakusch, A.E.; Matern, U. Kinetic characterization of caffeoyl-coenzyme A-specific 3-O-methyltransferase from elicited parsley cell suspensions (1991), Plant Physiol., 96, 327-330.
Organisms: Petroselinum crispum
Protein: parsley
Natural substrates and products: S-adenosyl-L-methionine + caffeoyl-CoA -> S-adenosyl-L-homocysteine + feruloyl-CoA (reaction of the overall disease resistance response of plants)
Substrates and products: S-adenosyl-L-methionine + caffeoyl-CoA -> S-adenosyl-L-homocysteine + feruloyl-CoA
Metals and ions: Mg2+
Activators (+): Mg2+
Inhibitors (-): feruloyl-CoA (competitive to caffeoyl-CoA, non-competitive to S-adenosyl-L-methionine); S-adenosyl-L-homocysteine (product inhibition, non-competitive to both substrates)

Schmidt, D.; Pakusch, A.E.; Matern, U. Molecular cloning, induction and taxonomic distribution of caffeoyl-CoA 3-O-methyltransferase, an enzyme involved in disease resistance (1991), J. Biol. Chem., 266, 17416-17423.
Organisms: Ammi majus, Carthamus tinctorius, Daucus carota, Dianthus caryophyllus, Petroselinum crispum
Protein: bishop's weed [Ammi majus]; cv. US10, safflower [Carthamus tinctorius]; ssp. sativus, carrot [Daucus carota]; cv. Mei Ling, carnation [Dianthus caryophyllus]; parsley [Petroselinum crispum]
Natural substrates and products: S-adenosyl-L-methionine + caffeoyl-CoA -> S-adenosyl-L-homocysteine + feruloyl-CoA [Petroselinum crispum, Daucus carota, Dianthus caryophyllus, Carthamus tinctorius, Ammi majus]
Source tissue: cell suspension culture [Petroselinum crispum, Daucus carota, Dianthus caryophyllus, Carthamus tinctorius, Ammi majus]; leaf [Petroselinum crispum]; root [Petroselinum crispum]

Pakusch, A.E.; Kneusel, R.E.; Matern, U. S-Adenosyl-L-methionine:trans-caffeoyl-coenzyme A 3-O-methyltransferase from elicitor-treated parsley cell suspension cultures (1989), Arch. Biochem. Biophys., 271, 488-494.
Organisms: Petroselinum crispum
Protein: parsley
Natural substrates and products: S-adenosyl-L-methionine + caffeoyl-CoA -> S-adenosyl-L-homocysteine + feruloyl-CoA (inducible)
Substrates and products: no substrates are caffeic acid, bergaptol, xanthotoxol, luteolin, esculetin; S-adenosyl-L-methionine + caffeoyl-CoA -> S-adenosyl-L-homocysteine + feruloyl-CoA (trans-caffeoyl-CoA preferred); S-adenosyl-L-methionine + trans-caffeic acid esters -> S-adenosyl-L-homocysteine + ? (such as methyl caffeate, chlorogenic acid, trans-5-O-caffeoylshikimate, rosmarinic acid, poor substrates)
Metals and ions: Mg2+ (activation, 0.2 mM); NaCl (activation, 0.4 M)
Activators (+): ethanol (activation, 12% v/v); Mg2+ (activation, 0.2 mM); NaCl (activation, 0.4 M)
Inhibitors (-): Ca2+; EDTA; Mn2+
Specific activity: 0.059 µmol/min/mg
Source tissue: cell suspension culture (treated with crude cell wall elicitor from Phytophthora megasperma f.sp. glycinea)
Molecular weight: 48000 Da (gel filtration)
pH optimum: 7.5
pH range: 6.9-8.6 (about half-maximal activity at pH 6.9 and 8.6)
Temperature optimum: 30 °C (assay at)

Ye, Z.H.; Zhong, R.; Morrison, W.H.; Himmelsbach, D.S. Caffeoyl coenzyme A O-methyltransferase and lignin biosynthesis (2001), Phytochemistry, 57, 1177-1185.
Organisms: Zinnia sp.
Natural substrates and products: S-adenosyl-L-methionine + caffeoyl-CoA -> S-adenosyl-L-homocysteine + feruloyl-CoA (essential role in the synthesis of guaiacyl lignin units as well as in the supply of substrates for the synthesis of syringyl lignin units)
Substrates and products: S-adenosyl-L-methionine + caffeoyl-CoA -> S-adenosyl-L-homocysteine + feruloyl-CoA
Names used: CCoAOMT

Vincent, D.; Lapierre, C.; Pollet, B.; Cornic, G.; Negroni, L.; Zivy, M. Water deficits affect caffeate O-methyltransferase, lignification, and related enzymes in maize leaves. A proteomic investigation (2005), Plant Physiol., 137, 949-960.
Organisms: Zea mays
Source tissue: leaf
Application: CCoAOMT is related to lignin biosynthesis, lignin level is lower in leaves of plants subjected to water deficit than in those of well-watered plants, CCoAOMT is highly correlated with caffeic acid/5-hydroxyferulic 3-O-methyltransferase
Names used: caffeoyl-CoA 3-O-methyltransferase; CCoAOMT

Lukacin, R.; Matern, U.; Specker, S.; Vogt, T. Cations modulate the substrate specificity of bifunctional class I O-methyltransferase from Ammi majus (2004), FEBS Lett., 577, 367-370.
Organisms: Ammi majus
Substrates and products: S-adenosyl-L-methionine + 3,4-dihydroxybenzoic acid -> S-adenosyl-L-homocysteine + ? (activity in presence of Co2+, no activity in presence of Mg2+); S-adenosyl-L-methionine + 5-hydroxy-ferulic acid -> S-adenosyl-L-homocysteine + ? (activity in presence of Co2+, no activity in presence of Mg2+); S-adenosyl-L-methionine + caffeic acid -> S-adenosyl-L-homocysteine + ferulic acid (activity in presence of Co2+, no activity in presence of Mg2+); S-adenosyl-L-methionine + caffeoyl-CoA -> S-adenosyl-L-homocysteine + feruloyl-CoA; S-adenosyl-L-methionine + caffeoyl-D-glucose -> S-adenosyl-L-homocysteine + feruloyl-D-glucose; S-adenosyl-L-methionine + quercetagetin -> S-adenosyl-L-homocysteine + ? (no activity in presence of Co2+, low activity in presence of Mg2+); S-adenosyl-L-methionine + quercetin -> S-adenosyl-L-homocysteine + ?
Metals and ions: Co2+ (0.15 mM, about 2fold increase of the rate of methylation of caffeoyl-CoA. Replacing Co2+ for Mg2+ drastically shifts the substrate preferences towards caffeic, 5-hydroxyferulic and 3,4-dihydroxybenzoic acid, which are not at all accepted in assays with Mg2+ as cofactor); Mg2+ (required); Mn2+ (0.15 mM, about 2fold increase of the rate of methylation of caffeoyl-CoA. Replacing Mn2+ for Mg2+ drastically shifts the substrate preferences towards caffeic, 5-hydroxyferulic and 3,4-dihydroxybenzoic acid, which are not at all accepted in assays with Mg2+ as cofactor)
Inhibitors (-): Cu2+ (0.15 mM, completely abolishes the rate of methylation of caffeoyl-CoA)
KM: 0.0041 mM for caffeoyl-CoA (pH 7.5, 37°C, in presence of 0.15 mM Mg2+); 0.009 mM for quercetagetin (pH 7.5, 37°C, in presence of 0.15 mM Mg2+); 0.02 mM for caffeoyl-CoA (pH 7.5, 37°C, in presence of 0.1 mM Co2+); 0.031 mM for quercetin (pH 7.5, 37°C, in presence of 0.15 mM Mg2+); 0.039 mM for 3,4-dihydroxybenzoic acid (pH 7.5, 37°C, in presence of 0.1 mM Co2+); 0.061 mM for caffeoyl-D-glucose (pH 7.5, 37°C, in presence of 0.1 mM Co2+); 0.068 mM for 5-hydroxyferulic acid (pH 7.5, 37°C, in presence of 0.1 mM Co2+); 0.073 mM for quercetin (pH 7.5, 37°C, in presence of 0.1 mM Co2+); 0.088 mM for caffeic acid (pH 7.5, 37°C, in presence of 0.1 mM Co2+); 0.93 mM for caffeoyl-D-glucose (pH 7.5, 37°C, in presence of 0.15 mM Mg2+)
kcat: 0.013 s-1 for 3,4-dihydroxybenzoic acid (pH 7.5, 37°C, in presence of 0.1 mM Co2+); 0.068 s-1 for caffeic acid (pH 7.5, 37°C, in presence of 0.1 mM Co2+); 0.071 s-1 for quercetagetin (pH 7.5, 37°C, in presence of 0.15 mM Mg2+); 0.143 s-1 for 5-hydroxyferulic acid (pH 7.5, 37°C, in presence of 0.1 mM Co2+); 0.149 s-1 for caffeoyl-CoA (pH 7.5, 37°C, in presence of 0.15 mM Mg2+); 0.206 s-1 for caffeoyl-D-glucose (pH 7.5, 37°C, in presence of 0.15 mM Mg2+); 0.268 s-1 for quercetin (pH 7.5, 37°C, in presence of 0.15 mM Mg2+); 0.631 s-1 for caffeoyl-D-glucose (pH 7.5, 37°C, in presence of 0.1 mM Co2+); 0.938 s-1 for quercetin (pH 7.5, 37°C, in presence of 0.1 mM Co2+); 1.043 s-1 for caffeoyl-CoA (pH 7.5, 37°C, in presence of 0.1 mM Co2+); 6.08 s-1 for quercetin (pH 7.5, 37°C, in presence of 0.1 mM Co2+); 6.08 s-1 for caffeoyl-CoA (pH 7.5, 37°C, in presence of 0.1 mM Co2+); 6.08 s-1 for caffeoyl-D-glucose (pH 7.5, 37°C, in presence of 0.1 mM Co2+)
Source tissue: culture condition:dark-grown cell
Subunits: x * 27000, SDS-PAGE
Molecular weight: 27000 Da (x * 27000, SDS-PAGE)
Cloning: expression in Escherichia coli
Purification: recombinant enzyme
Names used: caffeoyl-coenzyme A O-methyltransferase

Yang, Q.; Trinh, H.X.; Imai, S.; Ishihara, A.; Zhang, L.; Nakayashiki, H.; Tosa, Y.; Mayama, S. Analysis of the involvement of hydroxyanthranilate hydroxycinnamoyltransferase and caffeoyl-CoA 3-O-methyltransferase in phytoalexin biosynthesis in oat (2004), Mol. Plant Microbe Interact., 17, 81-89.
Organisms: Avena sativa
Natural substrates and products: S-adenosyl-L-methionine + caffeoyl-CoA -> S-adenosyl-L-homocysteine + feruloyl-CoA (possibly involved in biosynthesis of oat avenanthramide phytoalexins)
Substrates and products: S-adenosyl-L-methionine + caffeoyl-CoA -> S-adenosyl-L-homocysteine + feruloyl-CoA
Source tissue: leaf (when oeat leaves are inocculated with Puccinia coronata, the mRNA expression of AsCCoAOMT increases in both incompatible and compatible interactions but more rapidly in incompatible interaction)
Names used: ASCCoAOMT; caffeoyl-CoA 3-O-methyltransferase; CCoAOMT; S-adenosyl-L-methionine:trans-caffeoyl-CoA 3-O-methyltransferase

Ferrer, J.L.; Zubieta, C.; Dixon, R.A.; Noel, J.P. Crystal structures of alfalfa caffeoyl coenzyme A 3-O-methyltransferase (2005), Plant Physiol., 137, 1009-1017.
Organisms: Medicago sativa
Protein: CCOMT (Q40313)
Natural substrates and products: S-adenosyl-L-methionine + caffeoyl-CoA -> S-adenosyl-L-homocysteine + feruloyl-CoA (the enzyme is involved in lignin biosynthesis)
Substrates and products: S-adenosyl-L-methionine + caffeoyl-CoA -> S-adenosyl-L-homocysteine + feruloyl-CoA
Metals and ions: Ca2+ (in the active site of the enzyme surrounded by an octahedral arrangement of hydroxyl and carboxyl ligands, mediates the deprotonation of the caffeoyl 3-hydroxyl group and maintains the resultant oxoanion in close proximity to the reactive methyl group of S-adenosyl-L-methionine allowing for facile transmethylation to occur, restores activity of EDTA treated CCoAOMT to 100% the level of untreated CCoAOMT); Mg2+ (restores activity of EDTA treated CCoAOMT to 100% the level of untreated CCoAOMT); Mn2+ (only restores activity of EDTA treated CCoAOMT to 35% the level of untreated CCoAOMT); Zn2+ (restores activity of EDTA treated CCoAOMT to 100% the level of untreated CCoAOMT)
Subunits: dimer (crystallography)
Storage: -80°C
Crystal structure: by vapor diffusion in hanging drops, at 2.45 A and 2.65 A resolution with CoA-linked substrates bound, and in complex with the reaction products; vapor diffusion in hanging drops, enzyme in complex with the reaction products S-adenosine-L-homocysteine and feruloyl/sinapoyl CoAS
Cloning: into the Escherichia coli expression vector pET-15b and transformed into Escherichia coli BL21(DE3)
Purification: by sonication, centrifugation and Ni2+-NTA column, more than 98% pure
Names used: caffeoyl coenzyme A 3-O-methyltransferase; CCoAOMT

Imin, N.; Kerim, T.; Weinman, J.J.; Rolfe, B.G. Low temperature treatment at the young microspore stage induces protein changes in rice anthers (2006), Mol. Cell. Proteomics, 5, 274-292.
Organisms: Oryza sativa
Protein: ROMT-15 (Q9XGP7) (cold-sensitive cultivar Doongara and the relatively cold-tolerant cultivar HSC55)
Source tissue: anther; panicle
Molecular weight: 28400 Da (predicted)
Temperature range: 12 °C (after cold treatment in cultivar Doongara, upregulation of caffeoyl-CoA O-methyltransferase in anthers, accumulation of this protein does not vary greatly after cold treatment in panicles of cultivar Doongara or in the anthers of the cultivar HSC55v)
Cloning: ligated into pET28+(a) vector and transformed into Escherichia coli BL21(DE3)pLysS competent cells
Purification: by nickel affinity chromatography

Ramirez-Ahumada, M.d.e.l.C.; Timmermann, B.N.; Gang, D.R. Biosynthesis of curcuminoids and gingerols in turmeric (Curcuma longa) and ginger (Zingiber officinale): identification of curcuminoid synthase and hydroxycinnamoyl-CoA thioesterases (2006), Phytochemistry, 67, 2017-2029.
Organisms: Curcuma longa, Zingiber officinale
Substrates and products: S-adenosyl-L-methionine + caffeoyl-CoA -> S-adenosyl-L-homocysteine + feruloyl-CoA [Zingiber officinale, Curcuma longa]
Source tissue: leaf [Zingiber officinale, Curcuma longa]; rhizome [Zingiber officinale, Curcuma longa]; shoot [Zingiber officinale, Curcuma longa]
Purification: partially purified [Zingiber officinale, Curcuma longa]
Application: medicine (plays a role in the biosynthesis of curcuminoids, which are important pharmacologically active metabolites) [Curcuma longa]; medicine (plays a role in the biosynthesis of gingerols, which are important pharmacologically active metabolites) [Zingiber officinale]
Names used: CCOMT [Zingiber officinale, Curcuma longa]

Li, L.; Cheng, X.; Lu, S.; Nakatsubo, T.; Umezawa, T.; Chiang, V.L. Clarification of cinnamoyl co-enzyme A reductase catalysis in monolignol biosynthesis of Aspen (2005), Plant Cell Physiol., 46, 1073-1082.
Organisms: Populus tremuloides
Substrates and products: S-adenosyl-L-methionine + caffeoyl-CoA -> S-adenosyl-L-homocysteine + feruloyl-CoA (if CCoAOMT and cinnamoyl co-enzyme A reductase are coupled together, they can convert caffeoyl-CoA to coniferaldehyde if pH changes from 7.5 to 6.0)
Source tissue: xylem
pH optimum: 7.5 (if CCoAOMT and cinnamoyl co-enzyme A reductase are coupled together, they can convert caffeoyl-CoA to coniferaldehyde if pH changes from 7.5 to 6.0)
Cloning: expressed in Escherichia coli
Application: CCoAOMT and cinnamoyl co-enzyme A reductase are neighboring enzymes, reactions mediated by these two enzymes require different pH environments, indicating that compartmentalization is probably needed for CCoAOMT and cinnamoyl co-enzyme A reductase to function properly in vivo
Names used: CCoAOMT

Chen, F.; Srinivasa Reddy, M.S.; Temple, S.; Jackson, L.; Shadle, G.; Dixon, R.A. Multi-site genetic modulation of monolignol biosynthesis suggests new routes for formation of syringyl lignin and wall-bound ferulic acid in alfalfa (Medicago sativa L.) (2006), Plant J., 48, 113-124.
Organisms: Medicago sativa
Source tissue: stem
Application: analysis (downregulating caffeoyl CoA 3-O-methyltransferase in transgenic alfalfa lines neither reduces syringyl lignin units nor wall-bound ferulate, inconsistent with a role for this enzyme in 3-O-methylation of syringyl monolignol precursors and hydroxycinnamic acids)
Names used: caffeoyl CoA 3-O-methyltransferase; CCoAOMT

Do, C.T.; Pollet, B.; Thevenin, J.; Sibout, R.; Denoue, D.; Barriere, Y.; Lapierre, C.; Jouanin, L. Both caffeoyl Coenzyme A 3-O-methyltransferase 1 and caffeic acid O-methyltransferase 1 are involved in redundant functions for lignin, flavonoids and sinapoyl malate biosynthesis in Arabidopsis (2007), Planta, 226, 1117-1129.
Organisms: Arabidopsis thaliana
Protein: CCOAOMT1 (O49499) (At4g34050; ecotypes Columbia (Col-0) and Wassilewskija (WS))
Natural substrates and products: S-adenosyl-L-methionine + caffeoyl-CoA -> S-adenosyl-L-homocysteine + feruloyl-CoA (enzyme predicted to catalyze first methylation step during biosynthesis of monolignols)
Substrates and products: S-adenosyl-L-methionine + caffeoyl-CoA -> S-adenosyl-L-homocysteine + feruloyl-CoA (enzyme responsible for the first methylation step during biosynthesis of monolignols)
Specific activity: T-DNA null mutant indicates collapsed xylem elements under short-day conditions, lignin composition of p-hydroxyphenyl units and inability of sinapoyl malate synthesis in double mutants impaired in caffeoyl CoA 3-O-methyltransferase (CCoAOMT 1) and caffeic acid O-methyltransferase (COMT 1), C3 methylation of the phenolic ring of monolignols in Arabidopsis mediated by both, caffeoyl CoA 3-O-methyltransferase (CCoAOMT 1) and caffeic acid O-methyltransferase (COMT 1), both enzymes also involved in formation of sinapoyl malate and isorhamnetin
Source tissue: root; stem; vascular tissue (interfascicular fibres); xylem
Cloning: expressed in Escherichia coli, pGEM-T easy vector, pCAMBIA1391xb vector, transgenic plants produced, promoter-GUS fusion constructs, T-DNA null mutant of GABI T-DNA insertion collection identified and characterized, double mutants lacking caffeoyl CoA 3-O-methyltransferase (CCoAOMT 1) and caffeic acid O-methyltransferase (COMT 1)
Purification: mutant and wild-type protein
Names used: CCoAOMT

Lee, Y.; Kim, B.; Chong, Y.; Lim, Y.; Ahn, J. Cation dependent O-methyltransferases from rice (2008), Planta, 227, 641-647.
Organisms: Oryza sativa
Substrates and products: OMT-15 and -17 cannot utilize naringenin, apigenin, or kaempferol as substrates, taxifolin and eriodictyol do not serve as methyl acceptors; S-adenosyl-L-methionine + 5-hydroxyferulic acid -> ? (OMT-15 shows 25% activity and OMT-17 shows 18% activity compared to myricetin); S-adenosyl-L-methionine + 7,8-dihydroxyflavone -> ? (OMT-15 shows 102% activity and OMT-17 shows 143% activity compared to myricetin); S-adenosyl-L-methionine + caffeoyl-CoA -> S-adenosyl-L-homocysteine + ? (OMT-15 shows 100% activity and OMT-17 shows 58% activity compared to myricetin)
Metals and ions: Co2+ (Co2+ results in recovery of 82% of OMT-15 and 41% of OMT-17 activity compared to the addition of Mg2+); Mg2+ (dependent on); Mn2+ (the addition of Mn2+ restores 74% of OMT-15 activity and 69% of OMT-17 compared to the addition of Mg2+); Zn2+ (Zn2+ results in recovery of less than 10% of OMT-15 and OMT-17 activity compared to the addition of Mg2+)
KM: 0.072 mM for caffeoyl-CoA (OMT-17, in 10 mM Tris-HCl buffer (pH 7.5), at 37°C)
kcat/KM: 0.000503 mM-1 s-1 for caffeoyl-CoA (OMT-17, in 10 mM Tris-HCl buffer (pH 7.5), at 37°C)
Source tissue: root (OMT-15 is expressed higher in stem and roots than in other tissues); stem (OMT-17 is expressed in stems only, OMT-15 is expressed higher in stem and roots than in other tissues)
Variants: D168L (the mutation abolishes the enzyme activity of OMT-15); D194L (the mutation abolishes the enzyme activity of OMT-15); D209L (the mutation abolishes the enzyme activity of OMT-17); D234L (the mutation abolishes the enzyme activity of OMT-17); E69L (the mutation results in about 14% loss of enzyme activity in OMT-15 and 40% loss of activity in OMT-17); N195I (the mutation abolishes the enzyme activity of OMT-15); N235I (the mutation abolishes the enzyme activity of OMT-17)
Molecular weight: 27800 Da (OMT-15, calculated from amino acid sequence); 30600 Da (recombinant OMT-17, SDS-PAGE); 31100 Da (recombinant OMT-15, SDS-PAGE); 32000 Da (OMT-17, calculated from amino acid sequence)
Cloning: OMT-15 and OMT-17 are expressed in Escherichia coli BL21(DE3) cells as glutathione S-transferase fusion proteins
Purification: glutathione Sepharose 4 column chromatography
Names used: O-methyltransferase; OMT-15; OMT-17

Ma, Q.; Xu, Y. Characterization of a caffeic acid 3-O-methyltransferase from wheat and its function in lignin biosynthesis (2008), Biochimie, 90, 515-524.
Organisms: Nicotiana tabacum, Triticum aestivum
Protein: CCOAOMT2 (O24149) (cv. Wisconsin 38) [Nicotiana tabacum]; OMT2 (Q38J50) (cv. H4564) [Triticum aestivum]
Natural substrates and products: COMT catalyzes the multi-step methylation reactions of hydroxylated monomeric lignin precursors, and plays a pivotal position in the lignin biosynthetic pathway [Triticum aestivum, Nicotiana tabacum]; S-adenosyl-L-methionine + caffeoyl-CoA -> S-adenosyl-L-homocysteine + feruloyl-CoA [Triticum aestivum]
Substrates and products: the enzyme is capable of 3'- and 5'-methylating not only acid, aldehyde and alcohol precursors, but also ester precursors, broad substrate specificity, overview [Triticum aestivum]; S-adenosyl-L-methionine + 5-hydroxy-feruloyl-CoA -> S-adenosyl-L-homocysteine + sinapoyl-CoA [Triticum aestivum]; S-adenosyl-L-methionine + 5-hydroxyconiferaldehyde -> S-adenosyl-L-homocysteine + sinapaldehyde [Triticum aestivum]; S-adenosyl-L-methionine + caffeic acid -> S-adenosyl-L-homocysteine + ferulic acid [Triticum aestivum]; S-adenosyl-L-methionine + caffeoyl alcohol -> S-adenosyl-L-homocysteine + ? [Triticum aestivum]; S-adenosyl-L-methionine + caffeoyl aldehyde -> S-adenosyl-L-homocysteine + ? [Triticum aestivum]
Cofactors: S-adenosyl-L-methionine [Triticum aestivum]
KM: 0.0173 mM for 5-hydroxy-coniferaldehyde [Triticum aestivum]; 0.0437 mM for caffeoyl aldehyde [Triticum aestivum]; 0.0688 mM for caffeic acid [Triticum aestivum]; 0.083 mM for caffeoyl-CoA [Triticum aestivum]; 0.0952 mM for 5-hydroxy-feruloyl-CoA [Triticum aestivum]
Specific activity: determination of lignin content in transgenic plants, overview [Nicotiana tabacum]
Function: metabolism (COMT plays a pivotal position in the lignin biosynthetic pathway) [Triticum aestivum, Nicotiana tabacum]
Variants: construction of transgenic COMT knockout Nicotiana tabacum plants by antisense expression of COMT from Triticum aestivum via Agrobacterium tumefaciens transfection, phenotype, overview [Triticum aestivum]; construction of transgenic COMT knockout Nicotiana tabacum plants by antisense expression of COMT from Triticum aestivum, phenotype, overview [Nicotiana tabacum]
Subunits: x * 38600, about, sequence calculation [Triticum aestivum]
Molecular weight: 38600 Da (x * 38600, about, sequence calculation) [Triticum aestivum]
Cloning: DNA and amino acid sequence determination and analysis, sequence comparison and phylogenetic analysis, expression of the His-tagged enzyme in Escherichia coli strain BL21(DE3) [Triticum aestivum]; recombinant expression in transgenic plants using the transformation by Agrobacterium tumefaciens strain LBA4404 [Nicotiana tabacum]
Purification: recombinant His-tagged enzyme from Escherichia coli strain BL21(DE3) by nickel affinity chromatography, expression of antisense enzyme in transgenic Nicotiana tabacum plants [Triticum aestivum]
Names used: caffeic acid 3-O-methyltransferase [Triticum aestivum, Nicotiana tabacum]; COMT [Triticum aestivum, Nicotiana tabacum]